Organism: Homo sapiens
Source: CollecTRI2 (part 1 of 2)
Regulator class: DNA-binding transcription factor
Content: signed links from curated resources and from text mining of abstracts (ExTRI2); counts in brackets are statements of an increase or a decrease

Activated targets (122):
- ABCG2 (ATP binding cassette subfamily G member 2 (JR blood group)): ExTRI2; PMID 35116235
- ACTA1 (actin alpha 1, skeletal muscle): ExTRI2; PMID 30362530
- ACTA2 (actin alpha 2, smooth muscle): ExTRI2; PMID 26333597
- ADAMTS1 (ADAM metallopeptidase with thrombospondin type 1 motif 1): ExTRI2; PMID 34613814
- AKT1 (AKT serine/threonine kinase 1): ExTRI2 (2 up, 1 down); PMID 21170675, 16132578, 29180273
- ARC (activity regulated cytoskeleton associated protein): ExTRI2; PMID 25982413
- BAG1 (BAG cochaperone 1): ExTRI2, TRRUST, SIGNOR, GEREDB (3 up, 0 down); PMID 18413740
- BAG3 (BAG cochaperone 3): SIGNOR (2 up, 0 down); PMID 18413740
- BAG4 (BAG cochaperone 4): SIGNOR (2 up, 0 down); PMID 18413740
- BCAT1 (branched chain amino acid transaminase 1): ExTRI2; PMID 31226958
- BEX1 (brain expressed X-linked 1): ExTRI2; PMID 34217777
- BSX (brain specific homeobox): ExTRI2; PMID 37378669
- CASP1 (caspase 1): ExTRI2; PMID 37199639
- CCN2 (cellular communication network factor 2): ExTRI2 (3 up, 0 down); PMID 37702447, 34204856, 29118325
- CCN5 (cellular communication network factor 5): ExTRI2; PMID 25661371
- CCNA2 (cyclin A2): ExTRI2 (4 up, 0 down); PMID 18067449, 17698632, 29118325, 29155363
- CCND1 (cyclin D1): ExTRI2 (3 up, 2 down); PMID 24374650, 23770846, 17698033, 15870696, 35033518
- CD274 (CD274 molecule): ExTRI2 (2 up, 0 down); PMID 34858816, 29721376, 27610620, 32079180, 31090214, 32904877
- CD44 (CD44 molecule (IN blood group)): ExTRI2; PMID 35809177
- CDCA7 (cell division cycle associated 7): ExTRI2; PMID 30207007
- CDH2 (cadherin 2): ExTRI2; PMID 30982493
- CFLAR (CASP8 and FADD like apoptosis regulator): ExTRI2; PMID 20378831
- CHEK1 (checkpoint kinase 1): ExTRI2; PMID 17991895
- CLDN1 (claudin 1): ExTRI2; PMID 27176179
- CRHR1 (corticotropin releasing hormone receptor 1): ExTRI2; PMID 23529784
- CTSG (cathepsin G): ExTRI2; PMID 17786175
- CYP3A4 (cytochrome P450 family 3 subfamily A member 4): ExTRI2; PMID 27161454
- DCTN6 (dynactin subunit 6): ExTRI2; PMID 26454216, 35798319
- DEPDC1 (DEP domain containing 1): ExTRI2; PMID 32642287
- DNMT3B (DNA methyltransferase 3 beta): ExTRI2 (5 up, 0 down); PMID 21229291, 32051335, 22960751, 25746661, 26980709
- DNMT3L (DNA methyltransferase 3 like): ExTRI2; PMID 37985411
- E2F1 (E2F transcription factor 1): ExTRI2; PMID 31194977, 22539223
- E2F2 (E2F transcription factor 2): ExTRI2; PMID 29137822
- EPCAM (epithelial cell adhesion molecule): ExTRI2, TRRUST; PMID 20940408, 18485790, 36077658, 37686163
- ETS1 (ETS proto-oncogene 1, transcription factor): ExTRI2 (3 up, 0 down); PMID 35149775, 34858853
- EZH2 (enhancer of zeste 2 polycomb repressive complex 2 subunit): ExTRI2 (3 up, 3 down); PMID 26362062, 27421653, 28360411, 35804015
- GAS1 (growth arrest specific 1): ExTRI2; PMID 37824217
- GATA4 (GATA binding protein 4): ExTRI2 (2 up, 0 down); PMID 32019948, 28447752, 26224577
- GATA6 (GATA binding protein 6): ExTRI2; PMID 33859766
- GATAD1 (GATA zinc finger domain containing 1): ExTRI2; PMID 24462704
- GJA5 (gap junction protein alpha 5): ExTRI2 (2 up, 0 down); PMID 37813207
- GPRC5A (G protein-coupled receptor class C group 5 member A): ExTRI2 (2 up, 0 down); PMID 35255904
- H2AX (H2A.X variant histone): ExTRI2; PMID 22349820
- HBB (hemoglobin subunit beta): ExTRI2; PMID 20974210
- HES1 (hes family bHLH transcription factor 1): ExTRI2; PMID 31153962
- HIF1A (hypoxia inducible factor 1 subunit alpha): ExTRI2 (2 up, 0 down); PMID 31477841, 35719957
- HLA-A (major histocompatibility complex, class I, A): ExTRI2; PMID 19569244
- HMOX1 (heme oxygenase 1): ExTRI2; PMID 25585641
- HNRNPD (heterogeneous nuclear ribonucleoprotein D): ExTRI2; PMID 29416775
- HOXA2 (homeobox A2): ExTRI2; PMID 32324272
- HOXD10 (homeobox D10): ExTRI2; PMID 34790580
- ICAM1 (intercellular adhesion molecule 1): ExTRI2 (4 up, 1 down); PMID 17108113, 35246513, 25661371
- IDO1 (indoleamine 2,3-dioxygenase 1): ExTRI2; PMID 32929219
- IFNA1 (interferon alpha 1): ExTRI2; PMID 36916938
- IL18 (interleukin 18): ExTRI2; PMID 37199639
- IL1B (interleukin 1 beta): ExTRI2; PMID 37199639, 30279646
- IL7 (interleukin 7): ExTRI2; PMID 35486848
- IRAK1 (interleukin 1 receptor associated kinase 1): ExTRI2; PMID 34906138
- ISL1 (ISL LIM homeobox 1): ExTRI2 (2 up, 0 down); PMID 25908435, 29975921, 31012189
- KCNQ1 (potassium voltage-gated channel subfamily Q member 1): ExTRI2 (2 up, 1 down); PMID 31454677, 35614996, 20547750
- KLF10 (KLF transcription factor 10): ExTRI2; PMID 22688058
- KMT2A (lysine methyltransferase 2A): ExTRI2; PMID 15774615
- LRP6 (LDL receptor related protein 6): ExTRI2; PMID 33226516
- MAPK1 (mitogen-activated protein kinase 1): ExTRI2; PMID 33076979
- MATK (megakaryocyte-associated tyrosine kinase): ExTRI2; PMID 34268315
- MBP (myelin basic protein): ExTRI2; PMID 31500384
- MECP2 (methyl-CpG binding protein 2): ExTRI2 (2 up, 1 down); PMID 16510855, 12473678, 22939515, 25661292
- MEF2C (myocyte enhancer factor 2C): ExTRI2; PMID 26224577
- MIR9-1 (microRNA 9-1): ExTRI2; PMID 27770540
- MTOR (mechanistic target of rapamycin kinase): ExTRI2 (2 up, 0 down); PMID 35719957, 31101365
- MXD1 (MAX dimerization protein 1): ExTRI2; PMID 29383100
- MYB (MYB proto-oncogene, transcription factor): ExTRI2 (2 up, 0 down); PMID 31628193
- MYC (MYC proto-oncogene, bHLH transcription factor): ExTRI2 (2 up, 0 down); PMID 23770846, 24374650
- MYH7 (myosin heavy chain 7): ExTRI2; PMID 26224577, 25181347
- MYH7B (myosin heavy chain 7B): ExTRI2; PMID 26224577
- NFATC1 (nuclear factor of activated T cells 1): ExTRI2; PMID 26224577
- NFE2L2 (NFE2 like bZIP transcription factor 2): ExTRI2; PMID 37880555, 20062804
- NKX2-5 (NK2 homeobox 5): ExTRI2; PMID 32019948, 28447752
- NLRP3 (NLR family pyrin domain containing 3): ExTRI2; PMID 37199639, 32008164
- NOS2 (nitric oxide synthase 2): ExTRI2 (2 up, 0 down); PMID 37199639, 28560003, 21109971
- NOTCH2 (notch receptor 2): ExTRI2; PMID 37905981, 34239868
- NOTCH4 (notch receptor 4): ExTRI2; PMID 31387918
- NPPB (natriuretic peptide B): ExTRI2; PMID 26224577
- NPY (neuropeptide Y): ExTRI2; PMID 37378669, 32349206
- OSMR (oncostatin M receptor): ExTRI2; PMID 19223499
- PCNA (proliferating cell nuclear antigen): ExTRI2; PMID 29137822
- PLPP3 (phospholipid phosphatase 3): ExTRI2; PMID 29726894
- POLD3 (DNA polymerase delta 3, accessory subunit): ExTRI2; PMID 29137822
- POU5F1 (POU class 5 homeobox 1): ExTRI2; PMID 33765505, 26375799, 28805244, 14761969, 23300728, 31012189
- PROM1 (prominin 1): ExTRI2, TRRUST; PMID 20196115, 35809177
- PTGIS (prostaglandin I2 synthase): ExTRI2 (2 up, 0 down); PMID 29892223, 35781537
- RAC1 (Rac family small GTPase 1): ExTRI2; PMID 30347077
- RAD9A (RAD9 checkpoint clamp component A): ExTRI2; PMID 32780107
- RARA (retinoic acid receptor alpha): ExTRI2; PMID 25127741
- RFC5 (replication factor C subunit 5): ExTRI2; PMID 29137822
- RHOH (ras homolog family member H): ExTRI2 (2 up, 0 down); PMID 35149775
- RIPK1 (receptor interacting serine/threonine kinase 1): ExTRI2; PMID 29203883, 37871559
- RIPK3 (receptor interacting serine/threonine kinase 3): ExTRI2; PMID 33203643, 37871559
- SEC23IP (SEC23 interacting protein): ExTRI2; PMID 27022290
- SI (sucrase-isomaltase): ExTRI2; PMID 27161454
- SNAI1 (snail family transcriptional repressor 1): ExTRI2 (2 up, 1 down); PMID 32071245, 21846773, 29805653, 26815200, 26199140
- SNCA (synuclein alpha): ExTRI2 (2 up, 0 down); PMID 21296890, 25445041, 34153844, 33494388
- SOX2 (SRY-box transcription factor 2): ExTRI2; PMID 31387918, 35809177
- SPAM1 (sperm adhesion molecule 1): ExTRI2; PMID 35307730
- SPC25 (SPC25 component of NDC80 kinetochore complex): ExTRI2; PMID 34746885
- STAT3 (signal transducer and activator of transcription 3): ExTRI2 (2 up, 0 down); PMID 34075200, 20544341
- TBL1XR1 (TBL1X/Y related 1): ExTRI2; PMID 11196471
- TERT (telomerase reverse transcriptase): ExTRI2, TRRUST, NTNU Curated (3 up, 0 down); PMID 19914212, 26575952
- TGFB3 (transforming growth factor beta 3): ExTRI2; PMID 31843095
- TGFBR2 (transforming growth factor beta receptor 2): ExTRI2 (2 up, 0 down); PMID 34204856, 30784922
- TIMP4 (TIMP metallopeptidase inhibitor 4): ExTRI2; PMID 25661371
- TMSB10 (thymosin beta 10): ExTRI2 (2 up, 0 down); PMID 32918845
- TNF (tumor necrosis factor): ExTRI2 (3 up, 2 down); PMID 32554751, 35486848, 36427447, 37199639, 33969572, 35759303
- TNNI3 (troponin I3, cardiac type): ExTRI2; PMID 26224577
- TXNIP (thioredoxin interacting protein): ExTRI2 (5 up, 0 down); PMID 34162834, 37506869
- UCA1 (urothelial cancer associated 1): ExTRI2 (3 up, 0 down); PMID 34612549
- UCHL1 (ubiquitin C-terminal hydrolase L1): ExTRI2; PMID 25595992
- VCAM1 (vascular cell adhesion molecule 1): ExTRI2; PMID 33859766
- VDR (vitamin D receptor): ExTRI2; PMID 35765066
- VEGFA (vascular endothelial growth factor A): ExTRI2, TRRUST, GEREDB (7 up, 2 down); PMID 17934516, 32983957, 21167264, 35719957, 22784989, 10850285
- VIM (vimentin): ExTRI2 (2 up, 0 down); PMID 30982493, 29805653
- ZEB1 (zinc finger E-box binding homeobox 1): ExTRI2; PMID 33403756, 26199140

Repressed targets (505):
- LINC00173: ExTRI2; PMID 35135009
- ERCC1: ExTRI2; PMID 22112500
- GFAP: ExTRI2 (0 up, 2 down); PMID 31153962, 23439558, 21470923
- MAGEA3: ExTRI2; PMID 23530769
- SOCS1: ExTRI2 (2 up, 3 down); PMID 27496707, 24440346, 34619344, 26117023, 36441265, 27421476
- BCL2: ExTRI2 (2 up, 5 down); PMID 35678255, 32883320, 36527094, 24993472, 28408839, 21472302, 23364257
- TMPRSS2: ExTRI2; PMID 24764242
- BAX: ExTRI2 (0 up, 5 down); PMID 28408839, 24993472, 14690556, 21472302
- BNIP3: ExTRI2 (1 up, 6 down); PMID 28607593, 34678458, 23364257, 21573703
- NEIL1: ExTRI2; PMID 22286769
- HOXB7: ExTRI2 (0 up, 2 down); PMID 38127104
- CXCL11: ExTRI2 (0 up, 2 down); PMID 35390315
- VGLL4: ExTRI2 (0 up, 2 down); PMID 36606584
- ARG1: ExTRI2; PMID 37199639
- IGF2: ExTRI2 (3 up, 7 down); PMID 27582487, 33175607, 28727687, 11884600, 25387668, 35974000, 17724018, 12843456
- MIR150: ExTRI2 (0 up, 2 down); PMID 26258416
- CBR1 (carbonyl reductase 1): ExTRI2; PMID 30717608
- DKK3: ExTRI2 (0 up, 2 down); PMID 35768685, 32640307, 29843383
- CLDN6: ExTRI2 (1 up, 2 down); PMID 32782677, 28867761
- CASP8 (caspase 8): ExTRI2, TRRUST (0 up, 3 down); PMID 20398055
- TP63: ExTRI2; PMID 30061411
- AGTR1: ExTRI2; PMID 36539461, 38160798
- ALDH2 (aldehyde dehydrogenase 2 family member): ExTRI2; PMID 37649604
- FOXA1: ExTRI2; PMID 30061411
- MEN1: ExTRI2; PMID 26454216, 23027861
- RGS7BP: ExTRI2; PMID 24903911
- MT1A (metallothionein 1A): NTNU Curated (0 up, 2 down); PMID 16329111
- HPGD: ExTRI2; PMID 30717608
- MIR30C1: ExTRI2; PMID 28222434
- RECQL: ExTRI2 (1 up, 1 down); PMID 28186131
- DKK1: ExTRI2; PMID 34565015, 33226516
- PAX9: ExTRI2; PMID 35533906
- PON1: ExTRI2; PMID 37647369
- NDRG1: ExTRI2 (0 up, 2 down); PMID 34616614, 34512147
- SPRY2: ExTRI2 (0 up, 3 down); PMID 28196140
- CTNNB1: ExTRI2 (1 up, 4 down); PMID 27720921, 29805653, 25389112, 34893108, 37345101, 30586565, 25753001, 29601907
- CDKN2A: ExTRI2, TRRUST, GEREDB, NTNU Curated (2 up, 29 down); PMID 17934516, 17490527, 17575144, 20620135, 18038118, 28425161, 24361215, 25866970 and 34 more
- WNT7A: ExTRI2 (1 up, 2 down); PMID 22403725, 27195958
- TNFRSF11B: ExTRI2 (0 up, 4 down); PMID 32384955, 34854215
- TMEM88: ExTRI2; PMID 27374141
- MIR25: ExTRI2; PMID 28321157
- CAT (catalase): ExTRI2; PMID 29535798
- RORA: ExTRI2; PMID 35238333
- PDCD4: ExTRI2; PMID 18049164
- CLIC4 (CLIC family member 4): ExTRI2 (0 up, 2 down); PMID 34440131
- RGS2: ExTRI2 (0 up, 3 down); PMID 24903911, 28102109
- KLF5 (KLF transcription factor 5): ExTRI2; PMID 28749461
- PTPRD (protein tyrosine phosphatase receptor type D): ExTRI2; PMID 35848503, 26079428
- FOXN2: ExTRI2; PMID 17571247
- PTPN6: ExTRI2 (3 up, 7 down); PMID 33932446, 15870198, 28376405, 24058781, 29665905
- RGS9: ExTRI2; PMID 24903911
- RPP14: ExTRI2; PMID 29156743
- STRA8 (stimulated by retinoic acid 8): ExTRI2; PMID 37477477
- GSN (gelsolin): ExTRI2 (0 up, 3 down); PMID 28835422
- CDH13: ExTRI2 (1 up, 1 down); PMID 36482494
- CDKN3: ExTRI2; PMID 19539327
- DPPA2: ExTRI2; PMID 25686699
- MUC17: ExTRI2 (0 up, 4 down); PMID 36778111, 30778796
- IL12B: ExTRI2; PMID 26589234
- POMC: ExTRI2; PMID 26535894
- SERPINB5: ExTRI2 (0 up, 2 down); PMID 25839702, 24607789, 16799634
- XRCC1: ExTRI2; PMID 22112500
- MMP2: ExTRI2 (1 up, 2 down); PMID 35908628, 30982493
- TSHZ3: ExTRI2; PMID 34089916
- LOXL1: ExTRI2; PMID 27396912
- ATF3 (activating transcription factor 3): ExTRI2; PMID 12576480
- PLK1: ExTRI2; PMID 34561554
- IRF8: ExTRI2, GEREDB (1 up, 1 down); PMID 19074829
- CTHRC1: ExTRI2; PMID 37268221
- LY6G6D: ExTRI2; PMID 35953834
- GPX1 (glutathione peroxidase 1): ExTRI2; PMID 35432721
- ABCA13: ExTRI2; PMID 37291182
- PRDM2: ExTRI2 (0 up, 5 down); PMID 28339081, 22372344, 24260060
- CD70: ExTRI2 (1 up, 3 down); PMID 19394279, 29721188, 37343653, 20223637, 15879118
- IRX1: ExTRI2; PMID 33256112
- MEG3: ExTRI2 (6 up, 16 down); PMID 30095214, 32990237, 35109842, 33529912, 27832204, 24515776, 23145177, 35257481 and 10 more
- DDX53: ExTRI2 (0 up, 2 down); PMID 20534591
- MIR223: ExTRI2; PMID 28489348
- CRYAB: ExTRI2; PMID 32891059
- SFRP4: ExTRI2 (0 up, 3 down); PMID 25194984, 29475367, 21999220
- FGF8: ExTRI2 (0 up, 2 down); PMID 27200347
- RGMA: ExTRI2 (0 up, 2 down); PMID 34754080
- SOD2: ExTRI2, GOA (0 up, 4 down); PMID 27021683, 35244512, 33099744
- RASSF1: ExTRI2, TRRUST, NTNU Curated (0 up, 21 down); PMID 24247422, 27286455, 16510600, 24001151, 23038753, 17938735, 17571247, 27713144 and 9 more
- RAC2: ExTRI2; PMID 15474314
- RUNX3 (RUNX family transcription factor 3): ExTRI2, TRRUST, NTNU Curated (0 up, 10 down); PMID 22274925, 36690210, 23549984, 27859417, 23652987, 17571247, 37156453, 30982493 and 6 more
- SIRT1: ExTRI2 (0 up, 2 down); PMID 30496037
- ALPP: ExTRI2; PMID 24441913
- IL2: ExTRI2; PMID 15383570
- FOXM1: ExTRI2 (1 up, 3 down); PMID 32308683, 31225930
- SMG1: ExTRI2 (0 up, 3 down); PMID 32523356
- PGR (progesterone receptor): ExTRI2 (1 up, 2 down); PMID 15178346, 24924415, 17556066
- ETS2: ExTRI2; PMID 37524226
- DLC1: ExTRI2, NTNU Curated (0 up, 3 down); PMID 16862168, 27830358
- THBD: ExTRI2 (1 up, 1 down); PMID 35580466
- MIR370: ExTRI2; PMID 28042511, 27499248
- CLU: ExTRI2; PMID 37652361
- NLRC4: ExTRI2; PMID 26784358
- PAX2: ExTRI2, NTNU Curated; PMID 21378168, 29357419
- ESR1: ExTRI2, TRRUST, SIGNOR, NTNU Curated, DoRothEA_A (3 up, 21 down); PMID 21655924, 23242655, 20946668, 29085474, 21947282, 22295098, 14614326, 27656602 and 13 more
- WNT2: ExTRI2 (0 up, 2 down); PMID 30303745
- GLI2: ExTRI2; PMID 9165027
- PTGS2: ExTRI2, NTNU Curated (0 up, 2 down); PMID 24652950, 24639330, 22072783
- SETD7: ExTRI2; PMID 27132511
- CCNB2: ExTRI2; PMID 17868378
- COL1A1: ExTRI2 (1 up, 1 down); PMID 26333597, 23560091
- BRINP1 (BMP/retinoic acid inducible neural specific 1): ExTRI2; PMID 27777512
- HEPACAM: ExTRI2 (0 up, 2 down); PMID 28093267
- HTR2A: ExTRI2; PMID 35710537
- NOS3 (nitric oxide synthase 3): ExTRI2 (1 up, 2 down); PMID 37167781, 23867713
- BIRC5: ExTRI2, TRRUST, GEREDB (0 up, 2 down); PMID 17124180, 15657147, 31748268, 28814964
- H19: ExTRI2; PMID 28328238, 11884600, 35674441, 27582487
- BIK: ExTRI2; PMID 15087453
- ADAM33: ExTRI2; PMID 34534549
- FABP4: ExTRI2 (1 up, 3 down); PMID 26606905, 27697222, 28993705
- BRMS1: ExTRI2 (0 up, 5 down); PMID 21765477, 25854163
- OASL: ExTRI2; PMID 37631988
- MMP9: ExTRI2 (2 up, 3 down); PMID 35908628, 28124145, 30982493, 27454437, 29261844, 30992059, 32150828
- IL13: ExTRI2; PMID 15383570
- TET1: ExTRI2; PMID 28870206
- MYD88: ExTRI2 (0 up, 2 down); PMID 33507312, 30707290
- EDN3: ExTRI2; PMID 36824133
- THY1: ExTRI2; PMID 26333597
- PSD4: ExTRI2 (0 up, 2 down); PMID 33932127
- NPY1R: ExTRI2; PMID 32193153
- SH3GL3: ExTRI2 (0 up, 2 down); PMID 37916731
- BTG2: ExTRI2 (0 up, 2 down); PMID 25284287
- TFPI: ExTRI2 (1 up, 1 down); PMID 35915612, 38189022
- OPRM1: ExTRI2 (0 up, 3 down); PMID 29075135, 26535894, 28267064
- HOTAIR: ExTRI2; PMID 33467979
- NMNAT1: ExTRI2; PMID 35962139
- MIR184: ExTRI2; PMID 27470638
- GLB1 (galactosidase beta 1): ExTRI2; PMID 16514663
- KLF4 (KLF transcription factor 4): ExTRI2, NTNU Curated (0 up, 11 down); PMID 24755985, 30659837, 28659310, 34150611, 25892014, 29221147, 29772439, 27659015 and 2 more
- STAT5A: ExTRI2; PMID 19393833
- KLF2: ExTRI2 (2 up, 4 down); PMID 23723375, 28578476, 32348690
- JUNB: ExTRI2; PMID 12576480
- FGFR2: ExTRI2; PMID 35238333
- NDRG2: ExTRI2; PMID 36989575
- PSEN1 (presenilin 1): ExTRI2; PMID 21843603
- TGFB1: ExTRI2 (1 up, 1 down); PMID 32031621, 30397232
- MPL: ExTRI2; PMID 22245671
- IRF4: ExTRI2; PMID 32855526
- GSTP1: ExTRI2, GEREDB (0 up, 2 down); PMID 19484794, 12543808, 33898523, 30172102, 18676679, 33199829, 31837464, 34951099 and 1 more
- GLI1: ExTRI2; PMID 9165027
- SP7: ExTRI2; PMID 28784721
- TIMP2: ExTRI2 (0 up, 5 down); PMID 31632575, 29685765, 34800694
- KLF13: ExTRI2 (0 up, 2 down); PMID 30863117
- ADAR: ExTRI2; PMID 26485095
- CAMK2N1: ExTRI2 (0 up, 2 down); PMID 36755811
- TP53: ExTRI2, TRRUST (4 up, 26 down); PMID 24006445, 27488808, 35795731, 30915752, 23431054, 29973691, 32296457, 28277545 and 16 more
- LINC01132: ExTRI2 (0 up, 2 down); PMID 37264554
- MUC1: ExTRI2 (0 up, 2 down); PMID 30518424
- NHERF1: ExTRI2 (0 up, 3 down); PMID 29901158
- MBD2 (methyl-CpG binding domain protein 2): TRRUST, SIGNOR (0 up, 4 down); PMID 15618232
- HSPA4: ExTRI2; PMID 32127624
- HEXIM1: ExTRI2; PMID 33273553
- TWIST1: ExTRI2 (1 up, 1 down); PMID 14559786, 26815200
- RSPO2: ExTRI2; PMID 34175894
- RRM2: ExTRI2; PMID 31225930
- DBT: ExTRI2; PMID 24838394
- SPI1: ExTRI2 (0 up, 2 down); PMID 27010793, 27693117, 37966708
- PDLIM7 (PDZ and LIM domain 7): ExTRI2; PMID 32424339
- FMR1: ExTRI2 (0 up, 4 down); PMID 36264362, 30840878, 35427485, 22442664
- XIST: ExTRI2, GEREDB, NTNU Curated (2 up, 7 down); PMID 16769694, 25136103, 35585273, 8769643, 25387668, 17353271
- IL6 (interleukin 6): ExTRI2 (4 up, 6 down); PMID 21353307, 37199639, 30707290, 36965369, 30952010, 30266897, 23443790
- HGF: ExTRI2; PMID 25436000
- IL10: ExTRI2; PMID 15383570
- GADD45G: ExTRI2; PMID 16166418
- CDKN1C: ExTRI2 (2 up, 1 down); PMID 34580843, 20372090, 12843456
- HAS3: ExTRI2; PMID 26589701
- MIR375: ExTRI2 (0 up, 5 down); PMID 27658300, 24173286, 29428732, 31613932
- HOXA7: ExTRI2, GEREDB (1 up, 1 down); PMID 18460542
- NSUN2 (NOP2/Sun RNA methyltransferase 2): ExTRI2; PMID 37905981
- ZNF148 (zinc finger protein 148): ExTRI2; PMID 27693117
- CD163: ExTRI2; PMID 37199639
- WWC1: ExTRI2 (0 up, 2 down); PMID 30121333, 34615840
- ID4: ExTRI2; PMID 32574963, 25115397
- RAB4A: ExTRI2 (0 up, 2 down); PMID 31805010
- KRT5: ExTRI2 (1 up, 1 down); PMID 35912167, 30061411
- ADIPOQ: ExTRI2 (0 up, 2 down); PMID 26139044, 29925443, 29959379
- CCNB1: ExTRI2; PMID 24586322
- CXCL10: ExTRI2 (0 up, 2 down); PMID 37055433, 26503055
- SCARA5: ExTRI2; PMID 24061576
- TFAM: ExTRI2; PMID 35489443
- OPRK1: ExTRI2; PMID 28267064
- ABCA1: ExTRI2 (1 up, 4 down); PMID 27295295, 23305686, 31150806, 37291182
- CMIP: ExTRI2; PMID 36609599
- DOK7: ExTRI2 (0 up, 2 down); PMID 29990858
- ERRFI1: ExTRI2; PMID 22701735
- CDKN2B: ExTRI2, TRRUST, GEREDB (3 up, 9 down); PMID 19545050, 19881540, 29075061, 24361215, 26205624, 30785991, 15996479, 26333125 and 8 more
- IL4: ExTRI2 (1 up, 1 down); PMID 14595437, 15383570
- MIR148A: ExTRI2 (0 up, 5 down); PMID 25950085, 30226601, 35892859, 30720097, 24714841, 22935141, 22167392, 29596883
- PRKDC: ExTRI2; PMID 29120412
- CXCR4: ExTRI2, TRRUST (0 up, 3 down); PMID 19932585
- MST1: ExTRI2 (0 up, 3 down); PMID 28802229
- MIR17HG: ExTRI2; PMID 27261509
- LDHB: ExTRI2; PMID 18789002
- MGMT: ExTRI2, TRRUST (0 up, 3 down); PMID 18555750, 18204074, 30558449, 19596925, 34044343, 26848521
- MCM4: ExTRI2; PMID 29120412
- MIR152: ExTRI2 (0 up, 6 down); PMID 27475839, 29628766, 26093272, 28595085, 32918845, 28339081, 22935141, 30470842 and 1 more
- CHFR: ExTRI2 (1 up, 2 down); PMID 31812083, 12810945, 29367628, 21999220
- CHRNA7: ExTRI2; PMID 33447242, 22052086
- BRCA1: ExTRI2, NTNU Curated (0 up, 4 down); PMID 20631324, 19943104, 24944674, 22197621, 25839702, 24136580, 30664189, 25319390 and 1 more
- NFKBIA: ExTRI2 (0 up, 2 down); PMID 20378831
- RGS4: ExTRI2; PMID 24903911
- NR4A1: ExTRI2; PMID 27322146
- ESR2: ExTRI2 (0 up, 2 down); PMID 33209217, 27486755
- RASAL1: ExTRI2; PMID 26815200
- MT1L: ExTRI2; PMID 31138789
- GRB10: ExTRI2; PMID 29180273
- SST (somatostatin): ExTRI2; PMID 29700299
- ANGPT1 (angiopoietin 1): ExTRI2; PMID 33259831
- TCF21: ExTRI2 (0 up, 2 down); PMID 27894084, 36805487
- SFRP5: ExTRI2, TRRUST, DoRothEA_A; PMID 24374650
- NR3C1: ExTRI2 (0 up, 2 down); PMID 29559689, 37813207
- HCN4: ExTRI2; PMID 34215719, 37643180
- GAD1: ExTRI2, TRRUST, SIGNOR, GEREDB (0 up, 15 down); PMID 19029285, 16113080, 32283721, 37001844, 17065238, 17259861, 17965595, 21074545 and 4 more
- DNAH17: ExTRI2; PMID 30575322
- HDAC2: ExTRI2; PMID 12646234
- TAS2R64P: ExTRI2; PMID 15870696
- IRF7: ExTRI2; PMID 34858816
- MAGT1: ExTRI2; PMID 27151458
- CDH1: ExTRI2, TRRUST, GEREDB (4 up, 45 down); PMID 18049164, 21846773, 17575144, 18974268, 19881540, 26530812, 17178861, 16007161 and 40 more
- UTF1: ExTRI2; PMID 34257725
- L1CAM: ExTRI2 (0 up, 2 down); PMID 23530769, 32891059
- SFRP1: ExTRI2, TRRUST (0 up, 4 down); PMID 23770846, 24374650, 37392032, 24924415, 26093272, 29455276
- SMYD3: ExTRI2; PMID 22819820
- INSR: ExTRI2; PMID 36547818
- MIR1264: ExTRI2; PMID 26047583
- ALDH3A1: ExTRI2; PMID 37649604
- DIRAS3: ExTRI2 (1 up, 1 down); PMID 27685841, 23604529
- DCN (decorin): ExTRI2; PMID 18049164
- CCNA1: ExTRI2 (0 up, 2 down); PMID 32566025, 26250467, 21999220
- TNFRSF18 (TNF receptor superfamily member 18): ExTRI2 (0 up, 3 down); PMID 28542810
- ULBP2 (UL16 binding protein 2): ExTRI2; PMID 19569244
- ALDH6A1: ExTRI2; PMID 37649604
- CD8A: GEREDB; PMID 16585546
- BASP1 (brain abundant membrane attached signal protein 1): ExTRI2; PMID 29674693
- ZNF354C: ExTRI2; PMID 35915612
- TREM2: ExTRI2; PMID 34173118
- MIR30A (microRNA 30a): ExTRI2; PMID 28222434
- GATA1: ExTRI2 (0 up, 3 down); PMID 27693117, 28069743, 24021675
- WT1: ExTRI2; PMID 25794157
- HNF1A: ExTRI2 (0 up, 2 down); PMID 31810492, 35550144
- RRM2B: ExTRI2 (1 up, 1 down); PMID 19010910
- NR0B2: ExTRI2 (0 up, 8 down); PMID 28599500, 30470842, 36869331, 34075200, 35752008, 19393833, 27735939
- POTED (POTE ankyrin domain family member D): ExTRI2; PMID 30764732
- DNMT3A: ExTRI2 (2 up, 5 down); PMID 30067080, 34204856, 37985411, 21980391, 17408664
- RGS14: ExTRI2; PMID 24903911
- CAV1: ExTRI2; PMID 32393833
- ALX4 (ALX homeobox 4): ExTRI2; PMID 31093972
- TPT1: ExTRI2; PMID 34565361
- CTAG1A: ExTRI2; PMID 23312906, 23530769, 16715135, 24535937
- GADD45A: ExTRI2; PMID 29966255
- ERO1A: ExTRI2 (0 up, 2 down); PMID 35347798, 30058081
- BDNF: ExTRI2 (1 up, 4 down); PMID 31323191, 30397000, 33773206, 18184782, 36942812, 25476119, 27857218, 25982413 and 4 more
- SHC1: ExTRI2; PMID 30773021

Regulator: DNMT1 (DNA methyltransferase 1)
